# NAC102 regulon

Organism: Arabidopsis thaliana
Source: AGRIS AtRegNet

Targets (16):
- PHV (AT1G30490), Homeobox-leucine zipper family protein / lipid-binding START domain-containing protein: direct, Taylor-Teeples et al. 2014, PMID 25533953
- 4CL1 (AT1G51680), 4-coumarate:CoA ligase 1: direct, Taylor-Teeples et al. 2014, PMID 25533953
- BGLU46 (AT1G61820), beta glucosidase 46: direct, Taylor-Teeples et al. 2014, PMID 25533953
- VND7 (AT1G71930), vascular related NAC-domain protein 7: direct, Taylor-Teeples et al. 2014, PMID 25533953
- BLH3 (AT1G75410), BEL1-like homeodomain 3: direct, Taylor-Teeples et al. 2014, PMID 25533953
- PHB (AT2G34710), Homeobox-leucine zipper family protein / lipid-binding START domain-containing protein: direct, Taylor-Teeples et al. 2014, PMID 25533953
- IRX9 (AT2G37090), Nucleotide-diphospho-sugar transferases superfamily protein: direct, Taylor-Teeples et al. 2014, PMID 25533953
- CYP98A3 (AT2G40890), cytochrome P450, family 98, subfamily A, polypeptide 3: direct, PMID 25533953
- ATCAD4 (AT3G19450), GroES-like zinc-binding alcohol dehydrogenase family protein: direct, Taylor-Teeples et al. 2014, PMID 25533953
- PGSIP3 (AT4G33330), plant glycogenin-like starch initiation protein 3: direct, Taylor-Teeples et al. 2014, PMID 25533953
- CCoAOMT1 (AT4G34050), S-adenosyl-L-methionine-dependent methyltransferases superfamily protein: direct, Taylor-Teeples et al. 2014, PMID 25533953
- MYB46 (AT5G12870), myb domain protein 46: direct, Taylor-Teeples et al. 2014, PMID 25533953
- HCT (AT5G48930), hydroxycinnamoyl-CoA shikimate/quinate hydroxycinnamoyl transferase: direct, Taylor-Teeples et al. 2014, PMID 25533953
- REV (AT5G60690), Homeobox-leucine zipper family protein / lipid-binding START domain-containing protein: direct, Taylor-Teeples et al. 2014, PMID 25533953
- AT5G60720, electron transporter, putative (Protein of unknown function, DUF547): direct, Taylor-Teeples et al. 2014, PMID 25533953
- AT4G27435, fiber (DUF1218): direct, Taylor-Teeples et al. 2014, PMID 25533953

Regulator gene: AT5G63790, NAC domain containing protein 102
